Selenocysteinyl-tRNA(Sec) biosynthesis in Acinetobacter baumannii (strain ACICU)

Class: Aminoacyl-tRNA biosynthesis

Sub-pathway: L-seryl-tRNA(Sec) from L-serine and tRNA(Sec)
Step 1 of 1: Serine--tRNA ligase, gene serS (ACICU_02979), UniProt B2HXU5, EC 6.1.1.11
  tRNA(Ser) + L-serine + ATP = L-seryl-tRNA(Ser) + AMP + diphosphate + H(+) [RHEA:12292]
  tRNA(Sec) + L-serine + ATP = L-seryl-tRNA(Sec) + AMP + diphosphate + H(+) [RHEA:42580]
  Location: Cytoplasm
  Evidence for the pathway: by sequence model
